Organism: Homo sapiens
Source: DisGeNet, disease

Members (3):
1. ATF6, GNAT2, PDE6H

Category: Color Blindness, Acquired